Reaction: 4-Deoxy-4-fluoro-D-glucose 6-phosphate <-> 4-Deoxy-4-fluoro-D-fructose 6-phosphate (SABIO-RK)

Saccharomyces cerevisiae: glucose-6-phosphate isomerase (EC 5.3.1.9), PGI1 (P12709). Source: The deoxyfluoro-D-glucopyranose 6-phosphates and their effect on yeast glucose phosphate isomerase (PMID 4269121).
  - 4-Deoxy-4-fluoro-D-glucose 6-phosphate => 4-Deoxy-4-fluoro-D-fructose 6-phosphate; rate law Michaelis-Menten; pH 8.9, 30 °C; concentration(4-Deoxy-4-fluoro-D-glucose 6-phosphate) 0 to 0.00025 M, specific enz. activity 1.667e-06 to 1.667e-05 katal l^-1, Km(4-Deoxy-4-fluoro-D-glucose 6-phosphate) 0.0074 ± 0.0013 M